Cardiac mitochondrion model: ROS Detoxification
Organism: Homo sapiens
2 reactions.
The model file names no subsystems; reactions are grouped by the subsystem or pathway that their identifiers have in BiGG, VMH, KEGG or MetaCyc, so a group may be only a fragment of its pathway.

1. Catalase, EC 1.11.1.21, 1.11.1.6
   2 Hydrogen peroxide → 2 H2O + O2  (mitochondrion)

2. Superoxide dismutase, EC 1.15.1.1
   2 H+ + 2 Superoxide anion → Hydrogen peroxide + O2  (mitochondrion)